MNXR174529: Mg2+-ATPase

Reaction: H(+) (MNXM1) [side 1] + ADP (MNXM40333) [side 1] + 1,2-dioctadecanoyl-sn-glycero-3-phosphoethanolamine (MNXM733921) [side 2] + phosphate (MNXM9) [side 1] = ATP (MNXM3) [side 1] + 1,2-dioctadecanoyl-sn-glycero-3-phosphoethanolamine (MNXM733921) [side 1] + H2O (WATER) [side 1]
Mass and charge balanced. Transport between compartments.
Compounds:
- H(+) (MNXM1; mnx:PROTON), H, charge 1, SMILES [H+]
- ADP (MNXM40333; chebi:456216), C10H12N5O10P2, charge -3, SMILES NC1=NC=NC2=C1N=CN2[C@@H]1O[C@H](COP(=O)([O-])OP(=O)([O-])[O-])[C@@H](O)[C@H]1O
- 1,2-dioctadecanoyl-sn-glycero-3-phosphoethanolamine (MNXM733921; chebi:39934), C41H82NO8P, charge 0, SMILES CCCCCCCCCCCCCCCCCC(=O)OC[C@H](COP(=O)([O-])OCC[NH3+])OC(=O)CCCCCCCCCCCCCCCCC
- phosphate (MNXM9; chebi:43474), HO4P, charge -2, SMILES [H]OP(=O)([O-])[O-]
- ATP (MNXM3; chebi:30616), C10H12N5O13P3, charge -4, SMILES NC1=NC=NC2=C1N=CN2[C@@H]1O[C@H](COP(=O)([O-])OP(=O)([O-])OP(=O)([O-])[O-])[C@@H](O)[C@H]1O
- H2O (WATER; mnx:WATER), H2O, charge 0, SMILES [H]O[H]
EC numbers: 3.6.3.1 (Transferred entry: 7.6.2.1)

The same reaction in each source database:
- ModelSEED rxn18201 (Mg2+-ATPase; 3.6.3.1-RXN.ce.metaexp.CPD-12818_CPD-12818; ATP phosphohydrolase (phospholipid-flipping); aminophospholipid-transporting ATPase; flippase; phospholipid-translocating ATPase): H2O [inside] + ATP [inside] + phosphatidylethanolamine (dioctadecanoyl, n-C18:0) [inside] = ADP [inside] + Phosphate [inside] + H+ [inside] + phosphatidylethanolamine (dioctadecanoyl, n-C18:0) [outside]
